Pathway: CTP biosynthesis via de novo pathway
Organism: Xylella fastidiosa (strain M12)

Class: Pyrimidine metabolism

Sub-pathway: CTP from UDP
Step 2 of 2: CTP synthase, gene pyrG (Xfasm12_0614), UniProt B0U656, EC 6.3.4.2
  UTP + L-glutamine + ATP + H2O = CTP + L-glutamate + ADP + phosphate + 2 H(+) [RHEA:26426]
  L-glutamine + H2O = L-glutamate + NH4(+) [RHEA:15889]
  UTP + NH4(+) + ATP = CTP + ADP + phosphate + 2 H(+) [RHEA:16597]
  Regulation: Allosterically activated by GTP, when glutamine is the substrate; GTP has no effect on the reaction when ammonia is the substrate. The allosteric effector GTP functions by stabilizing the protein conformation that binds the tetrahedral intermediate(s) formed during glutamine hydrolysis. Inhibited by the product CTP, via allosteric rather than competitive inhibition.
  Evidence for the pathway: by sequence model
